Reaction: alpha-maltopentaose [side 1] + H(+) [side 1] + ADP [side 1] + phosphate [side 1] = alpha-maltopentaose [side 2] + ATP [side 1] + H2O [side 1]
Mass and charge balanced. Transport between compartments.
Compounds:
- alpha-maltopentaose (MNXM1104039; chebi:61952), C30H52O26, charge 0, SMILES OC[C@H]1O[C@H](O[C@H]2[C@H](O)[C@@H](O)[C@@H](O[C@H]3[C@H](O)[C@@H](O)[C@@H](O[C@H]4[C@H](O)[C@@H](O)[C@@H](O[C@H]5[C@H](O)[C@@H](O)[C@@H](O)O[C@@H]5CO)O[C@@H]4CO)O[C@@H]3CO)O[C@@H]2CO)[C@H](O)[C@@H](O)[C@@H]1O
- H(+) (MNXM1; mnx:PROTON), H, charge 1, SMILES [H+]
- ADP (MNXM40333; chebi:456216), C10H12N5O10P2, charge -3, SMILES NC1=NC=NC2=C1N=CN2[C@@H]1O[C@H](COP(=O)([O-])OP(=O)([O-])[O-])[C@@H](O)[C@H]1O
- phosphate (MNXM9; chebi:43474), HO4P, charge -2, SMILES [H]OP(=O)([O-])[O-]
- ATP (MNXM3; chebi:30616), C10H12N5O13P3, charge -4, SMILES NC1=NC=NC2=C1N=CN2[C@@H]1O[C@H](COP(=O)([O-])OP(=O)([O-])OP(=O)([O-])[O-])[C@@H](O)[C@H]1O
- H2O (WATER; mnx:WATER), H2O, charge 0, SMILES [H]O[H]

The same reaction in each source database:
- BiGG: ADP C10H12N5O10P2 [cytosol] + H+ [cytosol] + Maltopentaose [cytosol] + Phosphate [cytosol] = ATP C10H12N5O13P3 [cytosol] + H2O H2O [cytosol] + Maltopentaose [extracellular]
- BiGG: ADP C10H12N5O10P2 [cytosol] + H+ [cytosol] + Maltopentaose [cytosol] + Phosphate [cytosol] = ATP C10H12N5O13P3 [cytosol] + H2O H2O [cytosol] + Maltopentaose [periplasm]
- ModelSEED: H2O [inside] + ATP [inside] + Maltopentaose [outside] = ADP [inside] + Phosphate [inside] + H+ [inside] + Maltopentaose [inside]

Names: Maltopentaose transport via ABC system; Maltopentaose transport via ABC system (periplasm); maltopentaose transport via ABC system (periplasm); MALTPTabcpp; maltopentaose transport via ABC system; MALTPTabc

Source identifiers: BiGG MALTPTabc, BiGG MALTPTabcpp, ModelSEED rxn08871, ModelSEED rxn10172
MetaNetX MNXR188345
